Coenzyme A biosynthesis in Legionella pneumophila subsp. pneumophila (strain Philadelphia 1 / ATCC 33152 / DSM 7513)

Class: Cofactor biosynthesis

Sub-pathway: CoA from (R)-pantothenate
Step 1 of 5: Type III pantothenate kinase, gene coaX (lpg0911), UniProt Q5ZX22, EC 2.7.1.33
  (R)-pantothenate + ATP = (R)-4'-phosphopantothenate + ADP + H(+) [RHEA:16373]
  Cofactors: NH4(+), K(+)
  Location: Cytoplasm
  Evidence for the pathway: by sequence model
Step 4 of 5: Phosphopantetheine adenylyltransferase, gene coaD (lpg0548), UniProt Q5ZY26, EC 2.7.7.3
  (R)-4'-phosphopantetheine + ATP + H(+) = 3'-dephospho-CoA + diphosphate [RHEA:19801]
  Cofactors: Mg(2+)
  Location: Cytoplasm
  Evidence for the pathway: by sequence model
Step 5 of 5: Dephospho-CoA kinase, gene coaE (lpg1467), UniProt Q5ZVH3, EC 2.7.1.24
  3'-dephospho-CoA + ATP = ADP + CoA + H(+) [RHEA:18245]
  Location: Cytoplasm
  Function: Catalyzes the phosphorylation of the 3'-hydroxyl group of dephosphocoenzyme A to form coenzyme A.
  Evidence for the pathway: by sequence model
